MNXR187404: reaction in the MetaNetX namespace

Reaction: H(+) (MNXM1) + a (4S)-2,3-dehydroflavan-3,4-diol (MNXM742167) = CPD-19724 (MNXM744284)
Mass and charge balanced.
Compounds:
- H(+) (MNXM1; mnx:PROTON), H, charge 1, SMILES [H+]
- a (4S)-2,3-dehydroflavan-3,4-diol (MNXM742167; chebi:138178), C15H2O3*9, charge -1, SMILES [*]C1=C([*])C([*])=C(C2=C([O-])[C@@H](O)C3=C([*])C([*])=C([*])C([*])=C3O2)C([*])=C1[*]
- CPD-19724 (MNXM744284; seedM:cpd36691), C15H3O3*9, charge 0, SMILES [*]C1=C([*])C([*])=C(C2OC3=C([*])C([*])=C([*])C([*])=C3C(=O)C2O)C([*])=C1[*]

The same reaction in each source database:
- ModelSEED rxn47362: CPD-19723 = CPD-19724
